Curated chemical-gene interactions, Comparative Toxicogenomics Database
Organism: Mus musculus

The compound results in decreased expression of mRNA:
- Krt1, Ltbp1, Smad7 (PMID 20852150)
- Mmp2 (PMID 33429317)

The compound results in decreased expression of protein:
- Acta2 (PMID 31285260)
- Krt1 (PMID 20852150)
- Pdpn (PMID 33429317)

The compound results in increased expression of mRNA:
- Krt18, S100a8, S100a9 (PMID 20852150)

The compound results in increased expression of protein:
- Krt18 (PMID 20852150)
- Tnfsf11 (PMID 29127033)

The compound results in decreased phosphorylation of protein:
- Smad2 (PMID 20852150)
- Smad3 (PMID 29127033)

The compound results in decreased susceptibility to protein:
- Tgfb1 (PMID 21152098)

The compound results in decreased activity of protein:
- Tgfbr1 (PMID 20852150)

Interactions in context:
- [the compound co-treated with Sodium Fluoride] affects the expression of ACP5 protein (PMID 29127033)
- the compound inhibits the reaction [Sodium Fluoride results in increased expression of ACP5 mRNA] (PMID 29127033)
- the compound affects the reaction [CD44 protein affects the expression of ACTA2 protein] (PMID 31285260)
- the compound inhibits the reaction [Benzo(a)pyrene results in increased expression of ACTA2 mRNA] (PMID 33429317)
- the compound inhibits the reaction [Benzo(a)pyrene results in increased expression of ACTA2 protein] (PMID 33429317)
- the compound inhibits the reaction [TGFB1 protein results in increased expression of ACTA2 protein] (PMID 31706003)
- the compound inhibits the reaction [LEPR gene mutant form results in increased phosphorylation of AKT1 protein] (PMID 23159718)
- the compound inhibits the reaction [Tetradecanoylphorbol Acetate results in increased expression of CXCL2 mRNA] (PMID 20852150)
- the compound inhibits the reaction [LEPR gene mutant form results in increased phosphorylation of FOXO3 protein] (PMID 23159718)
- the compound inhibits the reaction [LEPR gene mutant form results in decreased expression of SOD2 protein] (PMID 23159718)
- the compound inhibits the reaction [TGFB1 protein results in increased expression of MCPT1 mRNA] (PMID 16872693)
- [the compound co-treated with Benzo(a)pyrene] results in decreased expression of MMP2 mRNA (PMID 33429317)
- the compound inhibits the reaction [Tetradecanoylphorbol Acetate results in increased activity of PRKCA protein] (PMID 20172950)
- the compound inhibits the reaction [TGFB1 protein results in increased expression of SEC14L2 mRNA] (PMID 16872693)
- the compound inhibits the reaction [TGFB1 protein results in increased phosphorylation of and results in increased localization of SMAD2 protein] (PMID 20852150)
- [the compound co-treated with Sodium Fluoride] results in decreased phosphorylation of SMAD3 protein (PMID 29127033)
- the compound inhibits the reaction [Sodium Fluoride results in increased expression of SMAD3 mRNA] (PMID 29127033)
- the compound inhibits the reaction [TGFB3 protein affects the localization of SMAD3 protein] (PMID 21586554)
- the compound inhibits the reaction [TGFB3 protein affects the localization of SMAD3 protein modified form] (PMID 21586554)
- the compound inhibits the reaction [TGFB3 protein affects the localization of SMAD4 protein] (PMID 21586554)
- the compound inhibits the reaction [Tetradecanoylphorbol Acetate results in increased activity of TGFB1 protein] (PMID 20852150)
- the compound inhibits the reaction [TGFB1 protein results in increased expression of TPSAB1 mRNA] (PMID 16872693)
- the compound inhibits the reaction [TGFB1 protein results in increased expression of VIM protein] (PMID 31706003)
- the compound inhibits the reaction [TGFB3 protein results in increased secretion of Estradiol] (PMID 21586554)
- the compound inhibits the reaction [Sodium Fluoride results in increased expression of TGFBR2 mRNA] (PMID 29127033)
- Sodium Fluoride inhibits the reaction [the compound results in increased expression of TNFSF11 protein] (PMID 29127033)

Effects on cell and tissue processes:
- the compound affects the reaction [Sodium Fluoride affects bone resorption], in RAW 264.7 Cells (PMID 29127033)
- the compound affects cell growth, in RAW 264.7 Cells (PMID 29127033)
- the compound affects the reaction [Sodium Fluoride affects cell growth], in RAW 264.7 Cells (PMID 29127033)
- the compound inhibits the reaction [Hexachlorobenzene affects cell migration], in Mammary Glands, Animal, Epithelial Cells, Cell Line (PMID 28923513)
- the compound inhibits the reaction [LEPR gene mutant form results in increased lipid catabolic process], in Kidney (PMID 23159718)
- the compound affects the reaction [Sodium Fluoride affects multinuclear osteoclast differentiation], in RAW 264.7 Cells (PMID 29127033)
- the compound inhibits the reaction [Benzo(a)pyrene affects regulation of cell shape], in Lung, Stem Cells, Cells, Cultured (PMID 33429317)

Compound: 4-(5-benzo(1,3)dioxol-5-yl-4-pyridin-2-yl-1H-imidazol-2-yl)benzamide (MeSH C459179)
